EC 3.1.4.4: phospholipase D (BRENDA) (part 21 of 23)

Purification (continued):
- to homogeneity; Citrus sinensis, Actinomadura sp., Streptomyces chromofuscus, Streptomyces hachijoensis, Glycine max, Oryza sativa, Streptomyces antibioticus [Witt 1987, Kokusho 1987, Imamura 1979, Okawa 1974, Abousalham 1993, Ueki 1995, Shimbo 1993]
- two-phase affinity extraction; Arachis hypogaea, Daucus carota [Teotia 2004]
- using a one-step chromatography on Sepharose CL-6B colum; Streptomyces olivochromogenes [Simkhada 2009b]
- using ammonium sulfate fractionation, gel filtration with sepharose CL-6B, anion-exchange chromatography with DEAE-sepharose CL-6B and a second gel filtration with sepharose CL-6B; Streptomyces sp. [Simkhada 2009a]
- using Ni-NTA chromatography; Streptomyces sp. [Lee 2009a]
- using using Ni2+-affinity and ion-exchange chromatography; Homo sapiens, Rattus norvegicus [Cho 2008]

Application:
- production of egg yolk with ameliorated rheological and emulsifying properties by treatment with PLD from Streptomyces chromofuscus. Emulsions prepared with such an incubated egg yolk show a higher viscosity, in particular at high egg yolk concentration. Especially in the case of lower concentrations, smaller droplets indicating better emulsifying activities, and stability after heat treatment of the emulsions are significantly improved by the application of egg yolk incubated with PLD; Streptomyces chromofuscus [Buxmann 2010a]
- production of egg yolk with ameliorated rheological and emulsifying properties by treatment with PLD from Streptomyces chromofuscus. Emulsions prepared with such an incubated egg yolk show a higher viscosity, in particular at high egg yolk concentration. Especially in the case of lower concentrations, smaller droplets indicating better emulsifying activities, and stability after heat treatment of the emulsions are significantly improved by the application of egg yolk incubated with PLD. The improved emulsifying activity of egg yolk after PLD incubation are attributed both to a higher interface activity of the phosphatidic acid itself and to modified interactions of protein and phospholipids in egg yolk; Streptomyces chromofuscus [Buxmann 2010b]
- agriculture (PLD gene expression may be useful as a tool in germplasm screening for drought tolerance); Arachis hypogaea [Guo 2006]
- agriculture (chilling injury of fruit assessed as chilling injury index and electrolyte leakage occurrs initially in the top area near calyx of fruits, and develops toward the bottom near stalk. This spatial development is in parallel with the gradients of phospholipase and lipoxygenase activities and phospholipase mRNA levels. Alleviation of chilling injury by pre-warming treatment is related with increased content of membrane-associated Ca2+, suppressed expression of phospholipase mRNA, and reduced activities of PLD and lipoxygenase); Cucumis sativus [Mao 2007]
- analysis (chemical method for imaging phosphatidic acid synthesis by PLD enzymes in live cells. The method is specific to PLD-generated phosphatidic acid. PLD enzymes can accept azidoalcohols as reporters in a transphosphatidylation reaction. The resultant azidolipids are then fluorescently tagged enabling visualization of cellular membranes bearing active PLD enzymes. The method reveals a heterogeneity in PLD activities at both the cellular and subcellular levels); Homo sapiens [Bumpus 2017]
- analysis (enzymatic measurement of choline plasmalogen using PLD684 and phospholipase B); Streptomyces sp. NA684 [Matsumoto 2015]
- analysis (synthesis of fluorogenic analogue of phosphatidylcholine 1-O-(6-(p-methyl red)-amino-hexanoyl)-2-O-(12-(p-methyl red)-amino-dodecanoyl)-sn-glyceryl-N-(3-(5-BODIPY-pentanoyl)-amino-propyl)-N,Ndimethyl-phosphatidylethanolamine, and use as direct substrate for real-time measurement of enzyme activity. 1-O-(6-(p-methyl red)-amino-hexanoyl)-2-O-(12-(p-methyl red)-amino-dodecanoyl)-sn-glyceryl-N-(3-(5-BODIPY-pentanoyl)-amino-propyl)-N,Ndimethyl-phosphatidylethanolamine is substrate for both phospholipases C and D); Saccharomyces cerevisiae, Arachis hypogaea, Streptomyces sp., Brassica oleracea [Rose 2006]
- biotechnology (the feature of the enzyme, to be highly active in moderate pH and temperature, makes PLD684 easy to handle and thus substantiate its potential biocatalytic application in the industrial scale); Streptomyces sp. [Simkhada 2009a]
- biotechnology (use of enzyme for production of the alkylphosphate ester with anticancer activity, octadecylphospho-L-serine); Brassica oleracea, Streptomyces spp. [Aurich 2002]
- medicine (design of a safe and simple amphiphilic prodrug delivery system, based on the elevated expression of phospholipase D in cancer cells. The method utilizes the transphosphatidylation ability of bacterial PLD on alcohol groups and the hydrolysis activity of overexpressed PLD on phospholipids in cancer cells. Phosphatidyl-doxorubicin is synthesized by bacterial PLD. The prodrug can be selfassembled to nanoparticles with uniform size and doxorubicin can be selectively released in cancer cells triggered by the locally overexpressed PLD. The method can significantly prolong the half-life of doxorubicin in the tumors and decrease the distribution in heart and kidney); Homo sapiens, Streptomyces chromofuscus [Tao 2017]
- medicine (enzyme activity in thymocytes is negatively correlated to their proliferative response fatty acids); Rattus norvegicus [Benzaria 2007]
- medicine (enzyme augments gonococcus invasion of cervical epithelia by interacting with Akt kinase in a hosphatidylinositol-(3,4,5)-trisphosphate-independent manner, resulting in subversion of normal cervical cell signaling); Neisseria gonorrhoeae [Edwards 2006]
- medicine (enzyme is activated downstream of ERK1/2 kinases upon chemokine receptor CCR5 activation and plays a major role in promoting HIV-1 LTR transactivation and virus replication); Homo sapiens [Paruch 2007]
- medicine (overexpression of enzyme isozymes in SNU 4784 cancer cell results in inhibition of taxotere-induced apoptotic cell death, accompanied by up-regulated expression of Bcl-2 and inhibited taxotere-induced activation of procaspase 3. Selective inhibition of phospholipase by specific siRNa leads to exacerbation of taxotere-induced apoptosis); Homo sapiens [Cho 2007]
- medicine (overexpression of tumor suppressor PTEN results in 30% increase in basal enzyme activity. Tumor suppressor PTEN is involved in both phospholipase C and phospholipase D activation pathways, therefore pathogenesis of Cowden syndrome and Bannayan-Riley-Ruvalcaba syndrome has further aspects beyond activating the PI3K pathway); Homo sapiens [Alvarez-Breckenridge 2007]
- medicine (suppression of TGFbeta signaling in MDA-MB-231 breast cancer cells is due to elevated acivity of phospholipase D2 and mediated by mTOR, i.e. Mammalian target of rapamycin, and by MAP kinase); Homo sapiens [Gadir 2007]
- medicine (the extracellular signal-regulated kinase/PLD2 coupling may provide potential pharmacological targets to control PLD-associated cellular dysfunctions); Homo sapiens [Paruch 2006]
- molecular biology (Ca2+-induced generation of membrane microdomains dramatically activates alpha-type phospholipase D from white cabbage); Brassica oleracea [Kuppe 2008]
- molecular biology (PLD may differentially play a role in the course of early development of the brain, with special reference to the cerebrum and hindbrain, in rats); Rattus norvegicus [Kim 2010]
- molecular biology (PLD may differentially play a role in the course of early development of the brain, with special reference to the cerebrum and hindbrain,in rats); Rattus norvegicus [Kim 2010]
- molecular biology (PLD product phosphatidic acid acts as a membrane anchor of Rac1. The C-terminal polybasic motif of Rac1 is responsible for direct interaction with phosphatidic acid. It is shown that phosphatidic acid induces dissociation of Rho-guanine nucleotide dissociation inhibitor from Rac1 and that phosphatidic acid-mediated Rac1 localization is important for integrin-mediated lamellipodia formation, cell spreading, and migration); Homo sapiens [Chae 2008]
- molecular biology (PLD1 and not PLD2 is specifically required for regulated secretion of von Willebrand factor from endothelial cells); Homo sapiens [Disse 2009]
- molecular biology (functional roles of CYP1A2 and CYP2E1 can be switched by interaction with a specific anionic lysophospholipid in vivo); Homo sapiens, Rattus norvegicus [Cho 2008]
- molecular biology (knockout and overexpression of PLDalpha3 alter plant response to salinity and water deficit. Alterations of PLDalpha3 result in changes in phosphatidic acid level and membrane lipid composition. PLDalpha3-knockout plants display increased sensitivities to salinity and water deficiency and also tend to induce abscisic acid-responsive genes more readily than wild-type plants, whereas PLDalpha3-overexpressed plants have decreased sensitivities. PLDalpha3-knockout plants flower later than wild-type plants in slightly dry conditions, whereas PLDalpha3-overexpressed plants flower earlier); Arabidopsis thaliana [Hong 2008a]
- molecular biology (phospholipase C and PLD signaling pathways are involved in the transduction and/or perception of the inductive stimulus that is emitted by the guard mother cells and induces the polar actin filament organization and asymmetric PLC and PLD signaling pathways are involved in the transduction and/or perception of the inductive stimulus that is emitted by the guard cell mothers and induces the polar actin filament organization and asymmetric subsidiary cell mother cell division); Zea mays [Apostolakos 2008]
- molecular biology (the critical role of PLD1 in the intracellular signaling cascades initiated by TNF-alpha and its functional role for coordinating the signals to inflammatory responses); Homo sapiens [Sethu 2008]
- synthesis (creation of a high performance PLD with superior transphosphatidylation activity and low hydrolysis activity can be very useful for the synthesis of phospholipids used in pharmaceuticals, foods, cosmetics, and other industries); Streptomyces cinnamoneus, Streptomyces antibioticus, Streptomyces halstedii, Streptomyces septatus, Streptomyces sp. [Uesugi 2009]
- synthesis (heterologous high-yield expression of enzyme in Pichia pastoris and purification by single calcium-dependent octyl-sepharose chromatography step gives 8 mg of pure recombinant protein from 1 l of yeast culture without proteolytic degradation of the N-terminal calcium-dependent C2 lipid binding domain); Vigna unguiculata [Ben Ali 2007]
- synthesis (hyperactivation of PLD by bio-imprinting and immobilization by adsorption and precipitation, followed by cross-linking results in increased catalytic activity. The maximum activity of immobilized PLD reaches 166953 U/g protein, compared to 11922 U/mg protein for the free form. The selectivity of PLD is significantly enhanced after immobilization. The yield of phosphatidylglycerol and phosphatidic acid reaches 94.0% and 5.96%, respectively); Streptomyces sp. [Li 2018]
- synthesis (phospholipase D is a useful enzyme for its transphosphatidylation activity, which enables the enzymatic synthesis of various phospholipids, natural and unnatural phospholipids, and phospholipids with a functional head group, detailed overview); Actinomadura sp., Streptomyces cinnamoneus, Streptomyces chromofuscus, Homo sapiens, Streptomyces antibioticus, Brassica oleracea, Saccharomyces cerevisiae [Damnjanovic 2013]
- synthesis (production of enzyme in Escherichia coli is strongly influenced by the catalytic activity as cytotoxicity of protein for host is strictly coorelated to enzyme activity. Synthesis of inactive mutants gives recovery yields 5-10 times higher than for wild-type); Streptomyces sp. [Fedeli 2006]

Names used:
- the enzyme belongs to the PLD superfamily containing two HKD motifs; Streptomyces cinnamoneus, Streptomyces antibioticus, Streptomyces halstedii, Streptomyces septatus, Streptomyces sp. [Uesugi 2009]
- At3g15730; Arabidopsis thaliana [Novak 2018]
- AtPLDalpha1; Arabidopsis thaliana [Bargmann 2009a, Bargmann 2009b]
- AtPLDdelta; Arabidopsis thaliana [Bargmann 2009b]
- Ca2+-dependent phospholipase D; Streptomyces tendae [Mander 2009]
- cPLD1; Brassica oleracea var. capitata [Dippe 2009a]
- cPLD2; Brassica oleracea var. capitata [Dippe 2009a]
- D type phospholipase; Helianthus annuus [Moreno-Perez 2010]
- dermonecrotic toxin; Loxosceles intermedia [Appel 2008]
- EC 3.1.4.4; Rattus norvegicus [Komati 2004]
- endonuclease Nuc (high sequence identity); Salmonella enterica subsp. enterica serovar Typhimurium [Zhao 1997]
- GIPC-PLD; Arabidopsis thaliana, Brassica oleracea, Capsella bursa-pastoris [Tanaka 2013]
- LePLDalpha1; Solanum lycopersicum [Bargmann 2009b]
- LePLDbeta1; Solanum lycopersicum [BBargmann 2006]
- LiRecDT1; Loxosceles intermedia [Ribeiro 2007]
- LiRecDT2; Loxosceles intermedia [Ribeiro 2007]
- LiRecDT3; Loxosceles intermedia [Ribeiro 2007]
- N-acylphosphatidylethanolamine-hydrolyzing phospholipase D; Rattus norvegicus [Ueda 2005]
- NAPE-PLD; Rattus norvegicus [Wang 2006]
- PC-PLD; Brassica oleracea [Tanaka 2013]
- phosphatidylcholine choline hydrolase; Streptomyces tendae [Mander 2009]
- phosphatidylinositol-4,5-bisphosphate-dependent PLD; Nicotiana tabacum [Pejchar 2008]
- phosphatidylinositol-synthesizing phospholipase D; Streptomyces antibioticus [Damnjanovic 2012]
- phospholipase D; Rattus norvegicus, Homo sapiens, Streptomyces sp., Streptomyces olivochromogenes, Zea mays, Brassica oleracea, Streptomyces antibioticus, Allium sativum, Papaver somniferum, Brassica oleracea var. capitata, Arabidopsis thaliana, Vitis vinifera [Kim 2010, Cho 2008, Gemeinhardt 2008, Simkhada 2009a, Simkhada 2009b, Apostolakos 2008, Nagasaki 2008, Dippe 2008, Kuppe 2008, Masayama 2008, Khatoon 2008, Lee 2009a, Chae 2008, Dippe 2009a, Krinke 2009, Wan 2008, Masayama 2009]
- phospholipase D alpha; Fragaria x ananassa [Yuan 2005]
- phospholipase D alpha 1; Arabidopsis thaliana [Novak 2018]
- phospholipase D Beta1B1i; Sicarius terrosus [Lajoie 2015]
- phospholipase D delta; Arabidopsis thaliana [Bargmann 2009b]
- phospholipase D epsilon; Arabidopsis thaliana [Hong 2009b]
- phospholipase D1; Homo sapiens, Papaver somniferum, Mus musculus, Paralichthys olivaceus, Drosophila melanogaster, Mammalia, Rattus norvegicus [Grab 2004, Lerchner 2005, Lee 2005, Lewis 2009, Lavieri 2009, Disse 2009, Jeon 2008, Sethu 2008, Vorland 2008a, Vorland 2008b, Riebeling 2008, Haga 2009, Glitsch 2010, Cowell 2009, Moon 2008, Mor 2009, Brandenburg 2009, Sun 2008, Ma 2010, Hodges 2011, Lavieri 2010]
- phospholipase D1beta; Homo sapiens [Wright 2008]
- phospholipase D2; Papaver somniferum, Brassica oleracea, Homo sapiens, Mus musculus [Lerchner 2005, Younus 2004, Lewis 2009, Lavieri 2009, Disse 2009, Sethu 2008, Vorland 2008a, Vorland 2008b, Hamdi 2008, Park 2010, Koch 2009, Henkels 2010, Brandenburg 2009, Knoepp 2008, Lavieri 2010]
- phospholipase D2alpha; Homo sapiens [Wright 2008]
- phospholipase Dalpha; Oryza sativa, Helianthus annuus, Solanum lycopersicum [Shen 2011, Moreno-Perez 2010, Tiwari 2011, Abdelkafi 2011]
- phospholipase Dalpha1; Arabidopsis thaliana, Solanum lycopersicum [Hong 2008a, Bargmann 2009a, Bargmann 2009b, Hong 2008b]

References:
[Witt 1987] Witt, W.; Yelenosky, G.; Mayer, R.T. Purification of phospholipase D from citrus callus tissue (1987), Arch. Biochem. Biophys., 259, 164-170.
[Kokusho 1987] Kokusho, Y.; Kato, S.; Machida, H.; Iwasaki, S. Purification and properties of phospholipase D from Actinomadura sp.strain no.362 (1987), Agric. Biol. Chem., 51, 2515-2524.
[Imamura 1979] Imamura, S.; Horiuti, Y. Purification of Streptomyces chromofuscus phospholipase D by hydrophobic affinity chromatography on palmitoyl cellulose (1979), J. Biochem., 85, 79-95.
[Okawa 1974] Okawa, Y.; Yamaguchi, T. Studies on phospholipases from Streptomyces (1974), J. Biochem., 78, 363-372.
[Abousalham 1993] Abousalham, A.; Riviere, M.; Teissere, M.; Verger, R. Improved purification and biochemical characterization of phospholipase D from cabbage (1993), Biochim. Biophys. Acta, 1158, 1-7.
[Ueki 1995] Ueki, J.; Morioka, S.; Komari, T.; Kumashiro, T. Purification and characterization of phospholipase D (PLD) from rice (Oryza sativa L.) and cloning of cDNA for PLD from rice and maize (Zea mays L.) (1995), Plant Cell Physiol., 36, 903-914.
[Zhao 1997] Zhao, Y.; Stuckey, J.A.; Lohse, D.L.; Dixon, J.E. Expression, characterization, and crystallization of a member of the novel phospholipase D family of phosphodiesterases (1997), Protein Sci., 6, 2655-2658.
[Shimbo 1993] Shimbo, K.; Iwasaki,Y.; Yamane, T.; Ina,K. Purification and properties of phospholipase D from Streptomyces antibioticus (1993), Biosci. Biotechnol. Biochem., 57, 1946-1948.
[Aurich 2002] Aurich, I.; Durrschmidt, P.; Schierhorn, A.; Ulbrich-Hofmann, R. Production of octadecylphospho-L-serine by phospholipase D (2002), Biotechnol. Lett., 24, 585-590.
[Grab 2004] Grab, L.T.; Kearns, M.W.; Morris, A.J.; Daniel, L.W. Differential role for phospholipase D1 and phospholipase D2 in 12-O-tetradecanoyl-13-phorbol acetate-stimulated MAPK activation, Cox-2 and IL-8 expression (2004), Biochim. Biophys. Acta, 1636, 29-39.
[Lerchner 2005] Lerchner, A.; Mansfeld, J.; Schaeffner, I.; Schoeps, R.; Beer, H.K.; Ulbrich-Hofmann, R. Two highly homologous phospholipase D isoenzymes from Papaver somniferum L. with different transphosphatidylation potential (2005), Biochim. Biophys. Acta, 1737, 94-101.
[Younus 2004] Younus, H.; Rajcani, J.; Ulbrich-Hofmann, R.; Saleemuddin, M. Behaviour of a recombinant cabbage (Brassica oleracea) phospholipase D immobilized on CNBr-activated and antibody supports (2004), Biotechnol. Appl. Biochem., 40, 95-99.
[Paruch 2006] Paruch, S.; El-Benna, J.; Djerdjouri, B.; Marullo, S.; Perianin, A. A role of p44/42 mitogen-activated protein kinases in formyl-peptide receptor-mediated phospholipase D activity and oxidant production (2006), FASEB J., 20, 142-144.
[Komati 2004] Komati, H.; Minasi, A.; Naro, F.; Lagarde, M.; Prigent, A.F.; Adamo, S.; Nemoz, G. Phorbol ester-induced differentiation of L6 myogenic cells involves phospholipase D activation (2004), FEBS Lett., 577, 409-414.
[Lee 2005] Lee, J.S.; Kim, J.H.; Jang, I.H.; Kim, H.S.; Han, J.M.; Kazlauskas, A.; Yagisawa, H.; Suh, P.G.; Ryu, S.H. Phosphatidylinositol (3,4,5)-triphosphate specifically interacts with the phox homology domain of phospholipase D1 and stimulates its activity (2005), J. Cell Sci., 118, 4405-4413.
[Teotia 2004] Teotia, S.; Gupta, M.N. Purification of phospholipase D by two-phase affinity extraction (2004), J. Chromatogr. A, 1025, 297-301.
[Ueda 2005] Ueda, N.; Okamoto, Y.; Morishita, J. N-acylphosphatidylethanolamine-hydrolyzing phospholipase D: a novel enzyme of the beta-lactamase fold family releasing anandamide and other N-acylethanolamines (2005), Life Sci., 77, 1750-1758.
[BBargmann 2006] BBargmann, B.O.; Laxalt, A.M.; Riet, B.T.; Schouten, E.; van Leeuwen, W.; Dekker, H.L.; de Koster, C.G.; Haring, M.A.; Munnik, T. LePLDbeta1 activation and relocalization in suspension-cultured tomato cells treated with xylanase (2006), Plant J., 45, 358-368.
[Yuan 2005] Yuan, H.; Chen, L.; Paliyath, G.; Sullivan, A.; Murr, D.P. Characterization of microsomal and mitochondrial phospholipase D activities and cloning of a phospholipase D alpha cDNA from strawberry fruits (2005), Plant Physiol. Biochem., 43, 535-547.
[Guo 2006] Guo, B.Z.; Xu, G.; Cao, Y.G.; Holbrook, C.C.; Lynch, R.E. Identification and characterization of phospholipase D and its association with drought susceptibilities in peanut (Arachis hypogaea) (2006), Planta, 223, 512-520.
[Appel 2008] Appel, M.H.; da Silveira, R.B.; Chaim, O.M.; Paludo, K.S.; Silva, D.T.; Chaves, D.M.; da Silva, P.H.; Mangili, O.C.; Senff-Ribeiro, A.; Gremski, W.; Nader, H.B.; Veiga, S.S. Identification, cloning and functional characterization of a novel dermonecrotic toxin (phospholipase D) from brown spider (Loxosceles intermedia) venom (2008), Biochim. Biophys. Acta, 1780, 167-178.
[Cho 2007] Cho, J.H.; Hong, S.K.; Kim, E.Y.; Park, S.Y.; Park, C.H.; Kim, J.M.; Kwon, O.J.; Kwon, S.J.; Lee, K.S.; Han, J.S. Overexpression of phospholipase D suppresses taxotere-induced cell death in stomach cancer cells (2007), Biochim. Biophys. Acta, 1783, 912-923.
[Gadir 2007] Gadir, N.; Lee, E.; Garcia, A.; Toschi, A.; Foster, D.A. Suppression of TGFbeta signaling by phospholipase D (2007), Cell Cycle, 6, 2840-2845.
[Edwards 2006] Edwards, J.L.; Apicella, M.A. Neisseria gonorrhoeae PLD directly interacts with Akt kinase upon infection of primary, human, cervical epithelial cells (2006), Cell. Microbiol., 8, 1253-1271.
[Paruch 2007] Paruch, S.; Heinis, M.; Lemay, J.; Hoeffel, G.; Maranon, C.; Hosmalin, A.; Perianin, A. CCR5 signaling through phospholipase D involves p44/42 MAP-kinases and promotes HIV-1 LTR-directed gene expression (2007), FASEB J., 21, 4038-4046.
[Alvarez-Breckenridge 2007] Alvarez-Breckenridge, C.A.; Waite, K.A.; Eng, C. PTEN regulates phospholipase D and phospholipase C (2007), Hum. Mol. Genet., 16, 1157-1163.
[Wang 2006] Wang, J.; Okamoto, Y.; Morishita, J.; Tsuboi, K.; Miyatake, A.; Ueda, N. Functional analysis of the purified anandamide-generating phospholipase D as a member of the metallo-beta-lactamase family (2006), J. Biol. Chem., 281, 12325-12335.
[Fedeli 2006] Fedeli, C.; Carrea, G.; Monti, D. On the effects of site-specific mutations on activity and expression of the Streptomyces PMF phospholipase D (2006), J. Mol. Catal. B, 41, 1-7.
[Benzaria 2007] Benzaria, A.; Meskini, N.; Dubois, M.; Nemoz, G.; Lagarde, M.; Prigent, A.F. Phospholipase D as a potential target for the antiproliferative effects of polyunsaturated fatty acids in rat thymocytes (2007), J. Nutr. Biochem., 18, 228-235.
[Rose 2006] Rose, T.M.; Prestwich, G.D. Synthesis and evaluation of fluorogenic substrates for phospholipase D and phospholipase C (2006), Org. Lett., 8, 2575-2578.
[Mao 2007] Mao, L.; Wang, G.; Zhu, C.; Pang, H. Involvement of phospholipase D and lipoxygenase in response to chilling stress in postharvest cucumber fruits (2007), Plant Sci., 172, 400-405.
[Ben Ali 2007] Ben Ali, Y.; Carriere, F.; Abousalham, A. High-level constitutive expression in Pichia pastoris and one-step purification of phospholipase D from cowpea (Vigna unguiculata L. Walp) (2007), Protein Expr. Purif., 51, 162-169.
[Ribeiro 2007] Ribeiro, R.O.; Chaim, O.M.; da Silveira, R.B.; Gremski, L.H.; Sade, Y.B.; Paludo, K.S.; Senff-Ribeiro, A.; de Moura, J.; Chavez-Olortegui, C.; Gremski, W.; Nader, H.B.; Veiga, S.S. Biological and structural comparison of recombinant phospholipase D toxins from Loxosceles intermedia (brown spider) venom (2007), Toxicon, 50, 1162-1174.
[Kim 2010] Kim, M.; Moon, C.; Kim, H.; Shin, M.K.; Min, D.S.; Shin, T. Developmental levels of phospholipase D isozymes in the brain of developing rats (2010), Acta Histochem., 112, 81-91.
[Cho 2008] Cho, E.Y.; Yun, C.H.; Chae, H.Z.; Chae, H.J.; Ahn, T. Lysophosphatidylserine-induced functional switch of human cytochrome P450 1A2 and 2E1 from monooxygenase to phospholipase D (2008), Biochem. Biophys. Res. Commun., 376, 584-589.
[Gemeinhardt 2008] Gemeinhardt, A.; Alfalah, M.; Gueck, T.; Naim, H.; Fuhrmann, H. The influence of linoleic and linolenic acid on activity and intracellular localisation of phospholipase D in COS-1 cells (2008), Biol. Chem., 390, 253-258.
[Lewis 2009] Lewis, J.A.; Scott, S.A.; Lavieri, R.; Buck, J.R.; Selvy, P.E.; Stoops, S.L.; Armstrong, M.D.; Brown, H.A.; Lindsley, C.W. Design and synthesis of isoform-selective phospholipase D (PLD) inhibitors. Part I: Impact of alternative halogenated privileged structures for PLD1 specificity (2009), Bioorg. Med. Chem. Lett., 19, 1916-1920.
[Lavieri 2009] Lavieri, R.; Scott, S.A.; Lewis, J.A.; Selvy, P.E.; Armstrong, M.D.; Alex Brown, H.; Lindsley, C.W. Design and synthesis of isoform-selective phospholipase D (PLD) inhibitors. Part II. Identification of the 1,3,8-triazaspiro[4,5]decan-4-one privileged structure that engenders PLD2 selectivity (2009), Bioorg. Med. Chem. Lett., 19, 2240-2243.
[Simkhada 2009a] Simkhada, J.R.; Lee, H.J.; Jang, S.Y.; Kim, J.H.; Lee, H.C.; Sohng, J.K.; Yoo, J.C. A novel low molecular weight phospholipase D from Streptomyces sp. CS684 (2009), Biores. Technol., 100, 1388-1393.
[Simkhada 2009b] Simkhada, J.R.; Lee, H.J.; Jang, S.Y.; Cho, S.S.; Park, E.J.; Sohng, J.K.; Yoo, J.C. A novel alkalo- and thermostable phospholipase D from Streptomyces olivochromogenes (2009), Biotechnol. Lett., 31, 429-435.
[Disse 2009] Disse, J.; Vitale, N.; Bader, M.F.; Gerke, V. Phospholipase D1 is specifically required for regulated secretion of von Willebrand factor from endothelial cells (2009), Blood, 113, 973-980.
[Apostolakos 2008] Apostolakos, P.; Panteris, E.; Galatis, B. The involvement of phospholipases C and D in the asymmetric division of subsidiary cell mother cells of Zea mays (2008), Cell Motil. Cytoskeleton, 65, 863-875.
[Nagasaki 2008] Nagasaki, A.; Inotsume, K.; Kanada, M.; Uyeda, T.Q. Phospholipase D is essential for keratocyte-like migration of NBT-II cells (2008), Cell Struct. Funct., 33, 27-33.
[Dippe 2008] Dippe, M.; Mrestani-Klaus, C.; Schierhorn, A.; Ulbrich-Hofmann, R. Phospholipase D-catalyzed synthesis of new phospholipids with polar head groups (2008), Chem. Phys. Lipids, 152, 71-77.
[Kuppe 2008] Kuppe, K.; Kerth, A.; Blume, A.; Ulbrich-Hofmann, R. Calcium-induced membrane microdomains trigger plant phospholipase D activity (2008), ChemBioChem, 9, 2853-2859.
[Masayama 2008] Masayama, A.; Takahashi, T.; Tsukada, K.; Nishikawa, S.; Takahashi, R.; Adachi, M.; Koga, K.; Suzuki, A.; Yamane, T.; Nakano, H.; Iwasaki, Y. Streptomyces phospholipase D mutants with altered substrate specificity capable of phosphatidylinositol synthesis (2008), ChemBioChem, 9, 974-981.
[Jeon 2008] Jeon, S.J.; Kim, M.S.; Ahn, S.J.; Seo, J.S.; Lim, S.U.; Sung, J.H.; Kim, N.Y.; Jeong, H.D.; Lee, H.H.; Chung, J.K. Cloning and characterization of phospholipase D from olive flounder (Paralichthys olivaceus) (2008), Fish Shellfish Immunol., 24, 542-550.
[Khatoon 2008] Khatoon, H.; Talat, S.; Younus, H. Phospholipase D from Allium sativum bulbs: A highly active and thermal stable enzyme (2008), Int. J. Biol. Macromol., 42, 380-385.
[Sethu 2008] Sethu, S.; Mendez-Corao, G.; Melendez, A.J. Phospholipase D1 plays a key role in TNF-alpha signaling (2008), J. Immunol., 180, 6027-6034.
[Lee 2009a] Lee, J.S.; Bat-Ochir, M.; Demirev, A.V.; Nam, D.H. Molecular cloning of the phospholipase D gene from Streptomyces sp. YU100 and its expression in Escherichia coli (2009), J. Microbiol., 47, 116-122.
[Chae 2008] Chae, Y.C.; Kim, J.H.; Kim, K.L.; Kim, H.W.; Lee, H.Y.; Heo, W.D.; Meyer, T.; Suh, P.G.; Ryu, S.H. Phospholipase D activity regulates integrin-mediated cell spreading and migration by inducing GTP-Rac translocation to the plasma membrane (2008), Mol. Biol. Cell, 19, 3111-3123.
[Dippe 2009a] Dippe, M.; Ulbrich-Hofmann, R. Substrate specificity in phospholipid transformations by plant phospholipase D isoenzymes (2009), Phytochemistry, 70, 361-365.
[Hong 2008a] Hong, Y.; Pan, X.; Welti, R.; Wang, X. Phospholipase Dalpha3 is involved in the hyperosmotic response in Arabidopsis (2008), Plant Cell, 20, 803-816.
[Bargmann 2009a] Bargmann, B.O.; Laxalt, A.M.; Riet, B.; Testerink, C.; Merquiol, E.; Mosblech, A.; Reyes, A.L.; Pieterse, C.M.; Haring, M.A.; Heilmann, I.; Bartels, D.; Munnik, T. Reassessing the role of phospholipase D in the Arabidopsis wounding response (2009), Plant Cell Environ., 32, 837-850.
[Bargmann 2009b] Bargmann, B.O.; Laxalt, A.M.; ter Riet, B.; van Schooten, B.; Merquiol, E.; Testerink, C.; Haring, M.A.; Bartels, D.; Munnik, T. Multiple PLDs required for high salinity and water deficit tolerance in plants (2009), Plant Cell Physiol., 50, 78-89.
[Krinke 2009] Krinke, O.; Flemr, M.; Vergnolle, C.; Collin, S.; Renou, J.P.; Taconnat, L.; Yu, A.; Burketova, L.; Valentova, O.; Zachowski, A.; Ruelland, E. Phospholipase D activation is an early component of the salicylic acid signaling pathway in Arabidopsis thaliana cell suspensions (2009), Plant Physiol., 150, 424-436.
[Wan 2008] Wan, S.B.; Tian, L.; Tian, R.R.; Pan, Q.H.; Zhan, J.C.; Wen, P.F.; Chen, J.Y.; Zhang, P.; Wang, W.; Huang, W.D. Involvement of phospholipase D in the low temperature acclimation-induced thermotolerance in grape berry (2008), Plant Physiol. Biochem., 47, 504-510.
[Vorland 2008a] Vorland, M.; Holmsen, H. Phospholipase D in human platelets: presence of isoenzymes and participation of autocrine stimulation during thrombin activation (2008), Platelets, 19, 211-224.
[Vorland 2008b] Vorland, M.; Holmsen, H. Phospholipase D activity in human platelets is inhibited by protein kinase A, involving inhibition of phospholipase D1 translocation (2008), Platelets, 19, 300-307.
[Masayama 2009] Masayama, A.; Tsukada, K.; Ikeda, C.; Nakano, H.; Iwasaki, Y. Isolation of phospholipase D mutants having phosphatidylinositol-synthesizing activity with positional specificity on myo-inositol (2009), ChemBioChem, 10, 559-564.
[Mander 2009] Mander, P.; Simkhada, J.R.; Cho, S.S.; Park, S.J.; Choi, H.S.; Lee, H.C.; Sohng, J.K.; Yoo, J.C. A novel Ca2+-dependent phospholipase D from Streptomyces tendae, possessing only hydrolytic activity (2009), Arch. Pharm. Res., 32, 1461-1467.
[Wright 2008] Wright, M.H.; Farquhar, M.J.; Aletrari, M.O.; Ladds, G.; Hodgkin, M.N. Identification of caspase 3 motifs and critical aspartate residues in human phospholipase D1beta and phospholipase D2alpha (2008), Biochem. Biophys. Res. Commun., 369, 478-484.
[Hamdi 2008] Hamdi, S.M.; Cariven, C.; Coronas, S.; Malet, N.; Chap, H.; Perret, B.; Salles, J.P.; Record, M. Potential role of phospholipase D2 in increasing interleukin-2 production by T-lymphocytes through activation of mitogen-activated protein kinases ERK1/ERK2 (2008), Biochim. Biophys. Acta, 1781, 263-269.
[Riebeling 2008] Riebeling, C.; Bourgoin, S.; Shields, D. Caspase cleavage of phospholipase D1 in vitro alters its regulation and reveals a novel property of the loop region (2008), Biochim. Biophys. Acta, 1781, 376-382.
[Uesugi 2009] Uesugi, Y.; Hatanaka, T. Phospholipase D mechanism using Streptomyces PLD (2009), Biochim. Biophys. Acta, 1791, 962-969.
[Pejchar 2008] Pejchar, P.; Pleskot, R.; Schwarzerova, K.; Martinec, J.; Valentova, O.; Novotna, Z. Aluminum ions inhibit phospholipase D in a microtubule-dependent manner (2008), Cell Biol. Int., 32, 554-556.
[Park 2010] Park, S.Y.; Cho, J.H.; Ma, W.; Choi, H.J.; Han, J.S. Phospholipase D2 acts as an important regulator in LPS-induced nitric oxide synthesis in Raw 264.7 cells (2010), Cell. Signal., 22, 619-628.
[Buxmann 2010a] Buxmann, W.; Bindrich, U.; Heinz, V.; Knorr, D.; Franke, K. Influencing emulsifying properties of egg yolk by enzymatic modification by phospholipase D from Streptomyces chromofuscus Part 1: technological properties of incubated egg yolk (2010), Colloids Surf. B Biointerfaces, 76, 186-191.
[Buxmann 2010b] Buxmann, W.; Bindrich, U.; Strijowski, U.; Heinz, V.; Knorr, D.; Franke, K. Influencing emulsifying properties of egg yolk by enzymatic modification with phospholipase D. Part 2: structural changes of egg yolk due to incubation (2010), Colloids Surf. B Biointerfaces, 76, 192-198.
[Haga 2009] Haga, Y.; Miwa, N.; Jahangeer, S.; Okada, T.; Nakamura, S. CtBP1/BARS is an activator of phospholipase D1 necessary for agonist-induced macropinocytosis (2009), EMBO J., 28, 1197-1207.
[Glitsch 2010] Glitsch, M.D. Activation of native TRPC3 cation channels by phospholipase D (2010), FASEB J., 24, 318-325.
[Cowell 2009] Cowell, C.F.; Doeppler, H.; Yan, I.K.; Hausser, A.; Umezawa, Y.; Storz, P. Mitochondrial diacylglycerol initiates protein-kinase D1-mediated ROS signaling (2009), J. Cell Sci., 122, 919-928.
[Koch 2009] Koch, T.; Seifert, A.; Wu, D.F.; Rankovic, M.; Kraus, J.; Boerner, C.; Brandenburg, L.O.; Schroeder, H.; Hoellt, V. mu-opioid receptor-stimulated synthesis of reactive oxygen species is mediated via phospholipase D2 (2009), J. Neurochem., 110, 1288-1296.
[Moon 2008] Moon, C.; Kim, H.; Kim, S.; Lee, Y.; Shin, M.K.; Min, d.o..S.; Shin, T. Transient expression of phospholipase D1 during heart development in rats (2008), J. Vet. Med. Sci., 70, 411-413.
[Mor 2009] Mor, A.; Wynne, J.P.; Ahearn, I.M.; Dustin, M.L.; Du, G.; Philips, M.R. Phospholipase D1 regulates lymphocyte adhesion via upregulation of Rap1 at the plasma membrane (2009), Mol. Cell. Biol., 29, 3297-3306.
[Henkels 2010] Henkels, K.M.; Peng, H.J.; Frondorf, K.; Gomez-Cambronero, J. A comprehensive model that explains the regulation of phospholipase D2 activity by phosphorylation-dephosphorylation (2010), Mol. Cell. Biol., 30, 2251-2263.
[Brandenburg 2009] Brandenburg, L.O.; Seyferth, S.; Wruck, C.J.; Koch, T.; Rosenstiel, P.; Lucius, R.; Pufe, T. Involvement of phospholipase D 1 and 2 in the subcellular localization and activity of formyl-peptide-receptors in the human colonic cell line HT29 (2009), Mol. Membr. Biol., 26, 371-383.
[Knoepp 2008] Knoepp, S.M.; Chahal, M.S.; Xie, Y.; Zhang, Z.; Brauner, D.J.; Hallman, M.A.; Robinson, S.A.; Han, S.; Imai, M.; Tomlinson, S.; Meier, K.E. Effects of active and inactive phospholipase D2 on signal transduction, adhesion, migration, invasion, and metastasis in EL4 lymphoma cells (2008), Mol. Pharmacol., 74, 574-584.
[Hong 2008b] Hong, Y.; Zheng, S.; Wang, X. Dual functions of phospholipase Dalpha1 in plant response to drought (2008), Mol. Plant, 1, 262-269.
[Hong 2009b] Hong, Y.; Devaiah, S.P.; Bahn, S.C.; Thamasandra, B.N.; Li, M.; Welti, R.; Wang, X. Phospholipase D epsilon and phosphatidic acid enhance Arabidopsis nitrogen signaling and growth (2009), Plant J., 58, 376-387.
[Sun 2008] Sun, Y.; Fang, Y.; Yoon, M.S.; Zhang, C.; Roccio, M.; Zwartkruis, F.J.; Armstrong, M.; Brown, H.A.; Chen, J. Phospholipase D1 is an effector of Rheb in the mTOR pathway (2008), Proc. Natl. Acad. Sci. USA, 105, 8286-8291.
[Ma 2010] Ma, W.N.; Park, S.Y.; Han, J.S. Role of phospholipase D1 in glucose-induced insulin secretion in pancreatic beta cells (2010), Exp. Mol. Med., 42, 456-464.
[Hodges 2011] Hodges, R.R.; Guilbert, E.; Shatos, M.A.; Natarajan, V.; Dartt, D.A. Phospholipase D1, but not D2, regulates protein secretion via Rho/ROCK in a Ras/Raf-independent, MEK-dependent manner in rat lacrimal gland (2011), Invest. Ophthalmol. Vis. Sci., 52, 2199-2210.
[Shen 2011] Shen, P.; Wang, R.; Jing, W.; Zhang, W. Rice phospholipase Dalpha is involved in salt tolerance by the mediation of H+-ATPase activity and transcription (2011), J. Integr. Plant Biol., 53, 289-299.
[Lavieri 2010] Lavieri, R.R.; Scott, S.A.; Selvy, P.E.; Kim, K.; Jadhav, S.; Morrison, R.D.; Daniels, J.S.; Brown, H.A.; Lindsley, C.W. Design, synthesis, and biological evaluation of halogenated N-(2-(4-oxo-1-phenyl-1,3,8-triazaspiro[4.5]decan-8-yl)ethyl)benzamides: discovery of an isoform-selective small molecule phospholipase D2 inhibitor (2010), J. Med. Chem., 53, 6706-6719.
[Moreno-Perez 2010] Moreno-Perez, A.J.; Martinez-Force, E.; Garces, R.; Salas, J.J. Phospholipase Dalpha from sunflower (Helianthus annuus): cloning and functional characterization (2010), J. Plant Physiol., 167, 503-511.
[Tiwari 2011] Tiwari, K.; Paliyath, G. Cloning, expression and functional characterization of the C2 domain from tomato phospholipase Dalpha (2011), Plant Physiol. Biochem., 49, 18-32.
[Abdelkafi 2011] Abdelkafi, S.; Abousalham, A. Kinetic study of sunflower phospholipase Dalpha: Interactions with micellar substrate, detergents and metals (2011), Plant Physiol. Biochem., 49, 752-757.
[Tanaka 2013] Tanaka, T.; Kida, T.; Imai, H.; Morishige, J.; Yamashita, R.; Matsuoka, H.; Uozumi, S.; Satouchi, K.; Nagano, M.; Tokumura, A. Identification of a sphingolipid-specific phospholipase D activity associated with the generation of phytoceramide-1-phosphate in cabbage leaves (2013), FEBS J., 280, 3797-3809.
[Damnjanovic 2013] Damnjanovic, J.; Iwasaki, Y. Phospholipase D as a catalyst: application in phospholipid synthesis, molecular structure and protein engineering (2013), J. Biosci. Bioeng., 116, 271-280.
[Damnjanovic 2012] Damnjanovic, J.; Takahashi, R.; Suzuki, A.; Nakano, H.; Iwasaki, Y. Improving thermostability of phosphatidylinositol-synthesizing Streptomyces phospholipase D (2012), Protein Eng. Des. Sel., 25, 415-424.
[Bumpus 2017] Bumpus, T.W.; Baskin, J.M. Clickable substrate mimics enable imaging of phospholipase D activity (2017), ACS Cent. Sci., 3, 1070-1077 .
[Tao 2017] Tao, X.; Jia, N.; Cheng, N.; Ren, Y.; Cao, X.; Liu, M.; Wei, D.; Wang, F.Q. Design and evaluation of a phospholipase D based drug delivery strategy of novel phosphatidyl-prodrug (2017), Biomaterials, 131, 1-14 .
[Novak 2018] Novak, D.; Vadovic, P.; Ovecka, M.; Samajova, O.; Komis, G.; Colcombet, J.; Samaj, J. Gene expression pattern and protein localization of Arabidopsis phospholipase D alpha 1 revealed by advanced light-sheet and super-resolution microscopy (2018), Front. Plant Sci., 9, 371 .
[Lajoie 2015] Lajoie, D.M.; Roberts, S.A.; Zobel-Thropp, P.A.; Delahaye, J.L.; Bandarian, V.; Binford, G.J.; Cordes, M.H. Variable Substrate preference among phospholipase D toxins from sicariid spiders (2015), J. Biol. Chem., 290, 10994-11007 .
[Matsumoto 2015] Matsumoto, Y.; Sugimori, D. Substrate recognition mechanism of Streptomyces phospholipase D and enzymatic measurement of plasmalogen (2015), J. Biosci. Bioeng., 120, 372-379 .
[Li 2018] Li, B.; Duan, D.; Wang, J.; Li, H.; Zhang, X.; Zhao, B. Improving phospholipase D activity and selectivity by bio-imprinting-immobilization to produce phosphatidylglycerol (2018), J. Biotechnol., 281, 67-73 .